Relations of Homo sapiens TOMM40 in Comparative Toxicogenomics Database, through Pathway Commons
Gene-to-gene relations here were derived automatically, often by joining two papers through a shared chemical. They need not mean that one gene acts on the other.

TOMM40 has its expression controlled by ESR1 [PMID 20884965]; FGF2 [PMID 37664457]; PIK3CA [PMID 20453058].
TOMM40 is affected by 1-chloro-2,4-dinitrobenzene; 17beta-estradiol [PMID 31614463]; 2-methylcholine [PMID 21179406]; 2-palmitoylglycerol [PMID 37199045]; 4,4'-sulfonyldiphenol [PMID 31945527]; 4-hydroxyphenyl retinamide [PMID 16570282]; Arsenic [PMID 18414638]; Bisphenol B [PMID 34186270]; Lactic Acid [PMID 30851411]; N-methyl-4-phenylpyridinium [PMID 24806433]; afimoxifene [PMID 21233418]; atrazine [PMID 22378314]; cadmium atom [PMID 33040242]; chloropicrin [PMID 26352163]; cisplatin [PMID 27392435]; deoxynivalenol [PMID 33890134]; diazinon [PMID 22964155]; dioxygen [PMID 26516004]; doxorubicin [PMID 29803840]; estrogen [PMID 21233418]; genistein [PMID 20884965]; ivermectin [PMID 32959892]; methotrexate [PMID 17400583]; perfluorooctanoic acid [PMID 26879310]; silicon dioxide [PMID 25895662].
TOMM40 is affected by sodium arsenite [PMID 34032870]; urethane [PMID 28818685]; valproic acid [PMID 23179753, 29154799].